Text mining of the figure suggests these Homo sapiens genes: PLA2G6, GPR162, PLA2G1B, PLA2G2A, PLA2G3, PLA2G5, PLA2G7, PLA2G10, PLA2G12A, PLA2G12B, PLA2G2C, PLA2G2D, PLA2G2E, PLA2G2F, PLA2G4A, PLA2G4C, PLA2G4D, PCSK7, ENPP2, LPA

Caption: Schematic overview of the lysophosphatidic acid (LPA) signaling pathway. Changes associated with decreased PLA2G6 activity in our proposed hypothesis are shown in red. LPA lysophosphatidic acid, LPC lysophosphatidylcholine, PLA2 phospholipase A2
Paper: Elevated serum autotaxin levels and multiple system atrophy-like presentation in a patient with PLA2G6-associated neurodegeneration. So Okubo, et al. J Hum Genet. 2025 Apr 22;70(7). PMC12137112, F3
Pathway figure: The lysophosphatidic acid (LPA) signaling pathway
